PRKCD (protein kinase C delta)
Homo sapiens, iPTMnet

Substrates (phosphorylation sites) (95):
- RPS3 (ribosomal protein S3): S6 (neXtProt); T221 (neXtProt); S6 (SIGNOR); T221 (SIGNOR); PMID 19059439, 15950189
- EIF2S1 (eukaryotic translation initiation factor 2 subunit alpha): S52 (HPRD); PMID 10542257, 1677563, 9819435
- CDH1 (cadherin 1): T790 (RLIMS-P); PMID 27203386
- CXCR4 (C-X-C motif chemokine receptor 4): S324 (SIGNOR); S325 (SIGNOR); S338 (SIGNOR); S339 (SIGNOR); PMID 10521508
- PTPN22 (protein tyrosine phosphatase non-receptor type 22): S35 (SIGNOR); PMID 18056643
- TBL1XR1 (TBL1X/Y related 1): S123 (SIGNOR); PMID 18374649
- SMPD1 (sphingomyelin phosphodiesterase 1): S510 (SIGNOR); PMID 17303575
- G6PD (glucose-6-phosphate dehydrogenase): S180 (SIGNOR); T236 (SIGNOR); PMID 20649491
- PTPRA (protein tyrosine phosphatase receptor type A): S189 (HPRD); S213 (HPRD); S180 (HPRD); S204 (HPRD); S204 (neXtProt); S189 (SIGNOR); S213 (SIGNOR); PMID 11676480, 11923305, 19651622, 12826681
- GSK3A (glycogen synthase kinase 3 alpha): S21 (HPRD); S21 (SIGNOR); PMID 11035810, 11749387, 11884598, 12054501, 18691976, 19413330
- PRKD1 (protein kinase D1): S738 (neXtProt); S742 (neXtProt); S738 (SIGNOR); S742 (SIGNOR); PMID 15024053
- ADD2 (adducin 2): S713 (HPRD); S726 (HPRD); PMID 18452278, 19664994, 8810272, 9679146
- MYBPC3 (myosin binding protein C3): S275 (SIGNOR); S284 (SIGNOR); S304 (SIGNOR); PMID 17075052
- NLRC4 (NLR family CARD domain containing 4): S533 (neXtProt); PMID 22885697
- DBI (diazepam binding inhibitor, acyl-CoA binding protein): T42 (SIGNOR); PMID 18194441
- EGFR (epidermal growth factor receptor): T678 (HPRD); PMID 2984676, 2987962
- OPRD1 (opioid receptor delta 1): S344 (HPRD); S344 (SIGNOR); PMID 11085981
- NCF1 (neutrophil cytosolic factor 1): S303 (neXtProt); S304 (neXtProt); S315 (neXtProt); S320 (neXtProt); S328 (neXtProt); S359 (neXtProt); S370 (neXtProt); S379 (neXtProt); S303 (SIGNOR); S304 (SIGNOR); S315 (SIGNOR); S320 (SIGNOR); S328 (SIGNOR); S359 (SIGNOR); S370 (SIGNOR); S379 (SIGNOR); PMID 12056906
- TP53 (tumor protein p53): S15 (neXtProt); S46 (SIGNOR); PMID 16314418, 16377624
- HMGA1 (high mobility group AT-hook 1): S44 (SIGNOR); S64 (SIGNOR); PMID 10617144
- NOS3 (nitric oxide synthase 3): T495 (SIGNOR); PMID 24379783
- AKT3 (AKT serine/threonine kinase 3): S472 (HPRD); PMID 12162751
- CHAT (choline O-acetyltransferase): S558 (HPRD); S594 (HPRD); S440 (HPRD); S476 (HPRD); S558 (SIGNOR); S594 (SIGNOR); PMID 15381704
- HNRNPK (heterogeneous nuclear ribonucleoprotein K): S302 (HPRD); S302 (SIGNOR); PMID 10329716
- NR2F6 (nuclear receptor subfamily 2 group F member 6): S83 (SIGNOR); PMID 18701084
- HSPB1 (heat shock protein family B (small) member 1): S15 (neXtProt); S86 (neXtProt); PMID 15731106
- CTNNB1 (catenin beta 1): S715 (SIGNOR); PMID 25639486
- YWHAZ (tyrosine 3-monooxygenase/tryptophan 5-monooxygenase activation protein zeta): S58 (HPRD); S58 (neXtProt); S58 (SIGNOR); PMID 9705322, 12861023
- PLSCR3 (phospholipid scramblase 3): T21 (SIGNOR); PMID 16267027
- VRK1 (VRK serine/threonine kinase 1): T355 (neXtProt); PMID 21346188
- PLSCR1 (phospholipid scramblase 1): T161 (HPRD); T161 (neXtProt); T161 (SIGNOR); PMID 10770950
- FLI1 (Fli-1 proto-oncogene, ETS transcription factor): T312 (SIGNOR); PMID 21321929, 24058639
- BEST1 (bestrophin 1): S358 (SIGNOR); PMID 19635817
- PLCB1 (phospholipase C beta 1): S887 (HPRD); PMID 11278470
- CDK5R1 (cyclin dependent kinase 5 regulatory subunit 1): S124 (neXtProt); S59 (neXtProt); S65 (neXtProt); PMID 19965374
- CYTH1 (cytohesin 1): S394 (HPRD); T395 (HPRD); S393 (HPRD); T394 (HPRD); S394 (SIGNOR); T395 (SIGNOR); PMID 11438522
- PLD2 (phospholipase D2): T566 (neXtProt); T566 (SIGNOR); PMID 20733000
- ADD1 (adducin 1): S695 (HPRD); S726 (HPRD); PMID 8810272, 9679146
- FSCN1 (fascin actin-bundling protein 1): S39 (HPRD); S39 (SIGNOR); PMID 19651622, 20068231, 8647875, 8999969
- NFE2L2 (NFE2 like bZIP transcription factor 2): S40 (HPRD); PMID 12198130
- SLC29A1 (solute carrier family 29 member 1 (Augustine blood group)): S281 (SIGNOR); PMID 25725289
- GRM5 (glutamate metabotropic receptor 5): S840 (HPRD); PMID 15894802
- TNNI3 (troponin I3, cardiac type): S23 (neXtProt); S24 (neXtProt); T143 (neXtProt); S23 (SIGNOR); S24 (SIGNOR); T143 (SIGNOR); PMID 18550549, 24585778
- KCNJ1 (potassium inwardly rectifying channel subfamily J member 1): S183 (HPRD); S164 (HPRD); PMID 8621594
- ADRA2A (adrenoceptor alpha 2A): S247 (HPRD); PMID 11732925
- SMAD1 (SMAD family member 1): S463 (neXtProt); S465 (neXtProt); PMID 20927330
- CDKN1A (cyclin dependent kinase inhibitor 1A): S146 (neXtProt); PMID 17431791
- TP73 (tumor protein p73): S289 (neXtProt); S289 (SIGNOR); PMID 12097319
- BDKRB2 (bradykinin receptor B2): S373 (HPRD); S373 (SIGNOR); PMID 11517230
- PRKCD (protein kinase C delta): S645 (HPRD); S645 (neXtProt); S299 (SIGNOR); S302 (SIGNOR); S304 (SIGNOR); S503 (SIGNOR); S645 (SIGNOR); T141 (SIGNOR); T218 (SIGNOR); T295 (SIGNOR); T507 (SIGNOR); S299 (UniProt); S302 (UniProt); S304 (UniProt); T507 (UniProt); PMID 17322306, 18669648, 18691976, 19651622, 20068231, 20166139, 16489124, 17603046, 19366211, 15731106, 9305920, 17965192
- PXN (paxillin): T538 (neXtProt); PMID 20388733
- MAPK8 (mitogen-activated protein kinase 8): S129 (neXtProt); PMID 16483929
- KLF5 (KLF transcription factor 5): S153 (HPRD); S153 (SIGNOR); PMID 12682370
- IL6ST (interleukin 6 cytokine family signal transducer): T890 (HPRD); T909 (HPRD); T890 (neXtProt); T909 (neXtProt); T890 (SIGNOR); PMID 12361954
- DAP3 (death associated protein 3): T237 (SIGNOR); PMID 18227431
- CREBBP (CREB binding lysine acetyltransferase): S437 (HPRD); PMID 11463380
- CARD9 (caspase recruitment domain family member 9): T231 (neXtProt); PMID 22265677
- TRIM28 (tripartite motif containing 28): S473 (SIGNOR); PMID 18590578
- SRC (SRC proto-oncogene, non-receptor tyrosine kinase): S12 (SIGNOR); PMID 18069897
- GJA1 (gap junction protein alpha 1): S368 (neXtProt); PMID 20338032
- HABP4 (hyaluronan binding protein 4): T354 (HPRD); T375 (HPRD); T354 (SIGNOR); T375 (SIGNOR); PMID 14699138
- IRS1 (insulin receptor substrate 1): S1101 (HPRD); S362 (neXtProt); S323 (SIGNOR); S616 (SIGNOR); PMID 15364919, 14583092, 18285345, 15069075, 16611834, 15143153
- PEBP1 (phosphatidylethanolamine binding protein 1): S153 (HPRD); S153 (SIGNOR); PMID 12551925, 14654844, 20068231, 20166139
- SRF (serum response factor): T160 (neXtProt); PMID 15282327
- ENOX2 (ecto-NOX disulfide-thiol exchanger 2): S504 (SIGNOR); PMID 22659163
- RPS6KB2 (ribosomal protein S6 kinase B2): S473 (SIGNOR); PMID 12529391
- SDC4 (syndecan 4): S179 (HPRD); PMID 11916978, 9556568
- EEF1A1 (eukaryotic translation elongation factor 1 alpha 1): T432 (HPRD); PMID 20068231, 7890750
- STAT3 (signal transducer and activator of transcription 3): S727 (HPRD); S726 (HPRD); S727 (SIGNOR); PMID 10446219, 10521505, 11350938, 12576423, 12763138, 14551213, 18491316, 18669648, 18691976, 19413330, 20058876, 20068231 and 3 more
- GNAZ (G protein subunit alpha z): S16 (HPRD); S27 (HPRD); S27 (SIGNOR); PMID 7559455, 8429024, 9166747
- HDAC5 (histone deacetylase 5): S259 (SIGNOR); S498 (SIGNOR); PMID 18332134
- MUC1 (mucin 1, cell surface associated): T233 (HPRD); T224 (HPRD); T242 (HPRD); T1224 (SIGNOR); PMID 11877440
- ELAVL1 (ELAV like RNA binding protein 1): S221 (neXtProt); S318 (neXtProt); S221 (SIGNOR); S318 (SIGNOR); PMID 18285462, 20086103
- SHC1 (SHC adaptor protein 1): S139 (neXtProt); S139 (SIGNOR); S28 (SIGNOR); PMID 16963224
- LIMK2 (LIM domain kinase 2): S283 (neXtProt); S283 (SIGNOR); PMID 15923181, 16820362
- STAT1 (signal transducer and activator of transcription 1): S727 (HPRD); S727 (neXtProt); S727 (SIGNOR); PMID 11839738, 11972023, 12637327, 14963018, 15322115, 18452278, 18669648, 18691976, 20058876, 20068231, 7543024, 7690989 and 3 more
- PA2G4 (proliferation-associated 2G4): S360 (SIGNOR); PMID 21145366
- DNM1L (dynamin 1L): S579 (neXtProt); S616 (SIGNOR); PMID 21119009, 17301055
- TAGLN (transgelin): S181 (HPRD); PMID 11053353, 18212344, 20166139
- CHN2 (chimerin 2): S171 (neXtProt); S171 (SIGNOR); PMID 20335173
- ITGB2 (integrin subunit beta 2): S745 (SIGNOR); T758 (SIGNOR); PMID 11700305, 18550856
- MAPT (microtubule associated protein tau): S204 (HPRD); S267 (HPRD); S298 (HPRD); S262 (HPRD); S356 (HPRD); PMID 10090741, 12387894, 7706316, 8999860, 9735171, 9771888, 9832145, 10737616, 12435421
- YWHAH (tyrosine 3-monooxygenase/tryptophan 5-monooxygenase activation protein eta): S59 (neXtProt); PMID 9705322
- NCF4 (neutrophil cytosolic factor 4): T154 (HPRD); T154 (SIGNOR); PMID 9804763
- BAG3 (BAG cochaperone 3): S187 (SIGNOR); PMID 23108398
- GRK2 (G protein-coupled receptor kinase 2): S29 (HPRD); S29 (SIGNOR); PMID 11042191
- ITGB7 (integrin subunit beta 7): T783 (HPRD); PMID 12682249
- ADRB2 (adrenoceptor beta 2): S261 (HPRD); S262 (HPRD); S345 (HPRD); S346 (HPRD); PMID 1848190
- MEP1B (meprin A subunit beta): S687 (HPRD); PMID 12941954
- KRT8 (keratin 8): S74 (SIGNOR); PMID 15972820
- YWHAB (tyrosine 3-monooxygenase/tryptophan 5-monooxygenase activation protein beta): S60 (neXtProt); S60 (SIGNOR); PMID 9705322, 16024783
- EP300 (EP300 lysine acetyltransferase): S89 (HPRD); S89 (neXtProt); S89 (SIGNOR); PMID 11020388, 12379484
- DAB2 (DAB adaptor protein 2): S24 (HPRD); S24 (SIGNOR); PMID 10542228, 15280374
- C5AR1 (complement C5a receptor 1): S334 (SIGNOR); PMID 10636859, 12464600, 17145764
- H3C1 (H3 clustered histone 1): T46 (SIGNOR); PMID 19363025
